Pivampicillin (INN)
KEGG drug D08396
Also called: Pondocillin (TN)

## Properties
* Formula: C22H29N3O6S
* Exact mass: 463.1777
* Mol weight: 463.55

## Efficacy
* Antibacterial, Cell wall biosynthesis inhibitor

## Targets
* penicillin binding protein

## Pathways of the targets
* Peptidoglycan biosynthesis (ko00550)

## Class
* Antibacterial
* DG01710  beta-Lactam antibiotic
* DG01713  Penicillin skeleton group
* DG01480  Penicillin
* DG01780  Extended spectrum penicillin

## Classification
* Anatomical Therapeutic Chemical (ATC) classification > J ANTIINFECTIVES FOR SYSTEMIC USE > J01 ANTIBACTERIALS FOR SYSTEMIC USE > J01C BETA-LACTAM ANTIBACTERIALS, PENICILLINS > J01CA Penicillins with extended spectrum > J01CA02 Pivampicillin
* Drug groups > Antibacterial > DG01710  beta-Lactam antibiotic > DG01713  Penicillin skeleton group > DG01480  Penicillin > DG00518  Pivampicillin
* Drug groups > Antibacterial > DG01780  Extended spectrum penicillin > DG00518  Pivampicillin
* Antimicrobials > Antibacterials > Cell wall biosynthesis inhibitor, beta-lactam > Extended spectrum penicillin
* Prodrugs [br08324.html]

## Comment
* Active form of prodrug: Ampicillin
* Same as: C11750
* ATC code: J01CA02
* Chemical structure group: DG00518

## Cross-references
* CAS: 33817-20-8
* PubChem: 96025082
* ChEBI: 8255
* LigandBox: D08396
* J-GLOBAL: J17.773C
